# diguanylate cyclase (PA0847)

Organism: Pseudomonas aeruginosa PAO1
Location: Cytoplasmic Membrane
General function: signal transduction, phosphorelay signal transduction system
Specific function: phosphorelay sensor kinase activity, signal transducer activity, diguanylate cyclase activity